A KEGG ortholog group

## Pathways
  ATP-dependent chromatin remodeling (map03082)

## Functional classification
  KEGG Orthology (KO) > Brite Hierarchies > Protein families: genetic information processing > Chromosome and associated proteins
  KEGG Orthology (KO) > Brite Hierarchies > Protein families: signaling and cellular processes > Cilium and associated proteins
  Enzymes > 5. Isomerases > 5.6  Isomerases altering macromolecular conformation > 5.6.2  Enzymes altering nucleic acid conformation > 5.6.2.3  DNA 5'-3' helicase
  Chromosome and associated proteins > Eukaryotic type > Histone modification proteins > HAT complexes > TIP60 complex
  Chromosome and associated proteins > Eukaryotic type > Chromatin remodeling factors > SRCAP complex
  Chromosome and associated proteins > Eukaryotic type > Chromatin remodeling factors > INO80 complex
  Chromosome and associated proteins > Eukaryotic type > Chromatin remodeling factors > INO80 complex (yeast)
  Chromosome and associated proteins > Eukaryotic type > Chromatin remodeling factors > SWR1 complex
  Chromosome and associated proteins > Eukaryotic type > Chromatin remodeling factors > ASTRA complex
  Cilium and associated proteins > Motile cilia and associated proteins > Dynein assembly factors

The ortholog described above: RuvB-like protein 2
KEGG ortholog K11338
Symbol: RUVBL2, RVB2, INO80J
EC: 5.6.2.3

## Genes in model organisms
  Homo sapiens (human): RUVBL2
  Mus musculus (house mouse): Ruvbl2
  Drosophila melanogaster (fruit fly): rept
  Caenorhabditis elegans (nematode): ruvb-2
  Saccharomyces cerevisiae (budding yeast): RVB2
  Arabidopsis thaliana (thale cress): AT3G49830, AT5G67630
  Rattus norvegicus (rat): Ruvbl2
  Danio rerio (zebrafish): ruvbl2
  Schizosaccharomyces pombe (fission yeast): rvb2
  Oryza sativa japonica (Japanese rice): 4340348

## Cross-references
  GO: 0043139

## References
  Kanemaki M et al. TIP49b, a new RuvB-like DNA helicase, is included in a complex together with another RuvB-like DNA helicase, TIP49a. J Biol Chem 274:22437-44 (1999) doi:10.1074/jbc.274.32.22437
  Doyon Y et al. Structural and functional conservation of the NuA4 histone acetyltransferase complex from yeast to humans. Mol Cell Biol 24:1884-96 (2004) doi:10.1128/MCB.24.5.1884-1896.2004
  Jonsson ZO et al. Rvb1p/Rvb2p recruit Arp5p and assemble a functional Ino80 chromatin remodeling complex. Mol Cell 16:465-77 (2004) doi:10.1016/j.molcel.2004.09.033
